# CDK1 (cyclin dependent kinase 1)

Organism: Homo sapiens
Source: CollecTRI2
Regulator class: candidate transcription cofactor
Content: signed links from curated resources and from text mining of abstracts (ExTRI2); counts in brackets are statements of an increase or a decrease

Activated targets (104):
- PHLPP1 (PH domain and leucine rich repeat protein phosphatase 1): ExTRI2; PMID 33397691
- HIF1A (hypoxia inducible factor 1 subunit alpha): ExTRI2 (4 up, 1 down); PMID 34686682, 24189531, 25945892
- PBK (PDZ binding kinase): ExTRI2 (2 up, 0 down); PMID 22940854, 15541388, 25575812
- TLR4 (toll like receptor 4): ExTRI2; PMID 30173748
- MDM2 (MDM2 proto-oncogene): ExTRI2; PMID 15735705, 11359766
- ELAVL1 (ELAV like RNA binding protein 1): ExTRI2, GOA (2 up, 0 down); PMID 28350193, 18593881
- GJA1 (gap junction protein alpha 1): ExTRI2 (3 up, 0 down); PMID 9472011, 9438384, 15109565, 15955300
- SCT (secretin): ExTRI2 (2 up, 0 down); PMID 16888198
- CRMP1 (collapsin response mediator protein 1): ExTRI2 (2 up, 0 down); PMID 35488034, 36775426
- LRRC59 (leucine rich repeat containing 59): ExTRI2; PMID 3297353, 12049736
- AKAP4 (A-kinase anchoring protein 4): ExTRI2; PMID 10208752
- CKAP4 (cytoskeleton associated protein 4): ExTRI2; PMID 29187877
- SOX2 (SRY-box transcription factor 2): ExTRI2 (4 up, 0 down); PMID 35190631, 30297536, 33721187
- CPEB4 (cytoplasmic polyadenylation element binding protein 4): ExTRI2; PMID 27802129
- IDO1 (indoleamine 2,3-dioxygenase 1): ExTRI2; PMID 35704993
- KIF11 (kinesin family member 11): ExTRI2; PMID 21522128, 29276125
- TPX2 (TPX2 microtubule nucleation factor): ExTRI2; PMID 33526712
- ICOSLG (inducible T cell costimulator ligand): ExTRI2; PMID 33674189
- ANLN (anillin, actin binding protein): ExTRI2; PMID 32275843
- SRC (SRC proto-oncogene, non-receptor tyrosine kinase): ExTRI2 (3 up, 0 down); PMID 17692281, 11689444, 1282857
- MAD2L1 (mitotic arrest deficient 2 like 1): ExTRI2; PMID 28678347
- CDK4 (cyclin dependent kinase 4): ExTRI2; PMID 31241436
- ITGB1 (integrin subunit beta 1): ExTRI2; PMID 22371530
- RRM2 (ribonucleotide reductase regulatory subunit M2): ExTRI2; PMID 28176818
- TNFRSF10B (TNF receptor superfamily member 10b): ExTRI2; PMID 22019170
- BUB1 (BUB1 mitotic checkpoint serine/threonine kinase): ExTRI2; PMID 33248027
- CD40 (CD40 molecule): ExTRI2; PMID 36380763
- PARP1 (poly(ADP-ribose) polymerase 1): ExTRI2; PMID 34435645
- USP29 (ubiquitin specific peptidase 29): ExTRI2; PMID 36782089
- ABCC5 (ATP binding cassette subfamily C member 5): ExTRI2; PMID 33994848
- BORA (BORA aurora kinase A activator): ExTRI2; PMID 24675888, 29870721, 26038951
- VIM (vimentin): ExTRI2; PMID 17498690, 16260496, 29518391, 16542212
- CHEK1 (checkpoint kinase 1): ExTRI2 (2 up, 0 down); PMID 16629900, 27685914, 18339864, 26216057
- FGF18 (fibroblast growth factor 18): ExTRI2; PMID 33080014
- CDC25C (cell division cycle 25C): ExTRI2 (9 up, 3 down); PMID 9806152, 22948297, 32518522, 8119945, 23051732, 9683638, 35067737, 10864927 and 8 more
- FEN1 (flap structure-specific endonuclease 1): ExTRI2; PMID 12853968
- ZEB2 (zinc finger E-box binding homeobox 2): ExTRI2; PMID 35732734
- LRRK1 (leucine rich repeat kinase 1): ExTRI2; PMID 26192437
- HMGA1 (high mobility group AT-hook 1): ExTRI2; PMID 17960875
- APC (APC regulator of Wnt signaling pathway): ExTRI2 (2 up, 0 down); PMID 10694434, 27103671, 9268294, 32755477, 20818157, 11859075
- CDK3 (cyclin dependent kinase 3): ExTRI2; PMID 31241436
- SGO2 (shugoshin 2): ExTRI2; PMID 32275843
- GDPD5 (glycerophosphodiester phosphodiesterase domain containing 5): ExTRI2; PMID 23589856
- DDIT3 (DNA damage inducible transcript 3): ExTRI2; PMID 9586958
- DNM1L (dynamin 1L): ExTRI2 (3 up, 1 down); PMID 26352374, 32433544, 17301055, 24177748, 37232206, 28546431
- CCR9 (C-C motif chemokine receptor 9): ExTRI2; PMID 31970917
- RGCC (regulator of cell cycle): ExTRI2 (3 up, 0 down); PMID 19883641, 11687586, 21850539
- YAP1 (Yes1 associated transcriptional regulator): ExTRI2; PMID 26440309, 35039611
- AR (androgen receptor): ExTRI2 (2 up, 0 down); PMID 25691442, 22275373, 33932081
- FOXO1 (forkhead box O1): ExTRI2 (2 up, 1 down); PMID 18356527, 27035875, 18408765
- FOXM1 (forkhead box M1): ExTRI2 (3 up, 1 down); PMID 15024056, 34203295, 35444283
- TLR2 (toll like receptor 2): ExTRI2; PMID 30173748
- KIF20A (kinesin family member 20A): ExTRI2 (2 up, 0 down); PMID 30579662, 24656812
- CCNB1 (cyclin B1): ExTRI2 (11 up, 3 down); PMID 33962568, 26553648, 27938491, 26849623, 25563361, 15175024, 17919456, 11566743 and 11 more
- ISL1 (ISL LIM homeobox 1): ExTRI2; PMID 33962568
- MASTL (microtubule associated serine/threonine kinase like): ExTRI2; PMID 21714029
- PRL (prolactin): ExTRI2; PMID 34715887
- SIRT3 (sirtuin 3): ExTRI2 (2 up, 0 down); PMID 26141949
- RNMT (RNA guanine-7 methyltransferase): ExTRI2; PMID 26942677, 27791484
- SOD2 (superoxide dismutase 2): ExTRI2 (2 up, 0 down); PMID 23243068
- BIRC5 (baculoviral IAP repeat containing 5): ExTRI2 (3 up, 0 down); PMID 17589519, 19470789, 23892568, 23640782
- CTNNB1 (catenin beta 1): ExTRI2 (2 up, 0 down); PMID 30083256, 36681899
- USP9X (ubiquitin specific peptidase 9 X-linked): ExTRI2; PMID 32152317
- RRM1 (ribonucleotide reductase catalytic subunit M1): ExTRI2; PMID 28176818
- CCNB2 (cyclin B2): ExTRI2; PMID 33962568
- YTHDF2 (YTH N6-methyladenosine RNA binding protein F2): ExTRI2; PMID 32267835
- CKS1BP7 (CDC28 protein kinase regulatory subunit 1B pseudogene 7): ExTRI2; PMID 10809376
- AHR (aryl hydrocarbon receptor): ExTRI2; PMID 37744402
- ACTA1 (actin alpha 1, skeletal muscle): ExTRI2; PMID 28450285
- POLI (DNA polymerase iota): ExTRI2; PMID 9811537
- MSLN (mesothelin): ExTRI2; PMID 2175907, 10491252
- EIF4E (eukaryotic translation initiation factor 4E): ExTRI2; PMID 15897904
- IL6 (interleukin 6): ExTRI2; PMID 30931929
- CDC20 (cell division cycle 20): ExTRI2 (4 up, 0 down); PMID 22479455, 11420663, 33819340, 37635245
- AURKA (aurora kinase A): ExTRI2 (4 up, 1 down); PMID 20444701, 12390251, 16158051
- IL6ST (interleukin 6 cytokine family signal transducer): ExTRI2; PMID 30931929
- ZWINT (ZW10 interacting kinetochore protein): ExTRI2; PMID 32194714, 35406786
- LYN (LYN proto-oncogene, Src family tyrosine kinase): ExTRI2 (2 up, 0 down); PMID 17692281
- CCNA2 (cyclin A2): ExTRI2 (2 up, 1 down); PMID 34362492, 16007142, 22355113
- ITPR1 (inositol 1,4,5-trisphosphate receptor type 1): ExTRI2; PMID 14635192, 26259730, 16237118
- YES1 (YES proto-oncogene 1, Src family tyrosine kinase): ExTRI2 (2 up, 0 down); PMID 17692281
- CDK6 (cyclin dependent kinase 6): ExTRI2; PMID 34094670, 31241436
- IFNB1 (interferon beta 1): ExTRI2; PMID 34756071
- CREM (cAMP responsive element modulator): ExTRI2; PMID 8114763, 21767532
- XIAP (X-linked inhibitor of apoptosis): ExTRI2 (6 up, 1 down); PMID 16007142, 14724573, 15531913
- POU5F1 (POU class 5 homeobox 1): ExTRI2; PMID 37744402
- GABRG2 (gamma-aminobutyric acid type A receptor subunit gamma2): ExTRI2; PMID 18272575
- PRPS1 (phosphoribosyl pyrophosphate synthetase 1): ExTRI2; PMID 31253668
- FGB (fibrinogen beta chain): ExTRI2; PMID 35200041
- PLK1 (polo like kinase 1): ExTRI2 (9 up, 1 down); PMID 32275843, 21714029, 26038951, 18356527, 15469984, 34362492, 34362496, 27857970 and 3 more
- PDK1 (pyruvate dehydrogenase kinase 1): ExTRI2; PMID 30083256
- FGF9 (fibroblast growth factor 9): ExTRI2; PMID 33080014
- HSP90AB1 (heat shock protein 90 alpha family class B member 1): ExTRI2 (2 up, 0 down); PMID 37949475
- TSC1 (TSC complex subunit 1): ExTRI2; PMID 18291711
- CCND1 (cyclin D1): ExTRI2 (3 up, 0 down); PMID 26849623, 26101806, 19182516
- KPNA1 (karyopherin subunit alpha 1): ExTRI2; PMID 33526712
- BCL2 (BCL2 apoptosis regulator): ExTRI2 (3 up, 0 down); PMID 9668078, 32734731, 34158347, 24677263, 10766756, 20463006, 23229085
- RPS6KA2 (ribosomal protein S6 kinase A2): ExTRI2; PMID 8674434
- TERF1 (telomeric repeat binding factor 1): ExTRI2 (3 up, 0 down); PMID 34362492, 34362496, 21712819
- USP24 (ubiquitin specific peptidase 24): ExTRI2; PMID 27991932
- CENPU (centromere protein U): ExTRI2; PMID 33248027
- PTHLH (parathyroid hormone like hormone): ExTRI2 (2 up, 0 down); PMID 37424388, 10373465
- GOLGA2 (golgin A2): ExTRI2; PMID 33526712, 9753325
- FASLG (Fas ligand): ExTRI2; PMID 15215233

Repressed targets (70):
- ACSL4 (acyl-CoA synthetase long chain family member 4): ExTRI2; PMID 37428466
- AKT1 (AKT serine/threonine kinase 1): ExTRI2 (1 up, 1 down); PMID 33727226, 20043882, 26078008
- ASRGL1 (asparaginase and isoaspartyl peptidase 1): ExTRI2; PMID 36572570
- BAX (BCL2 associated X, apoptosis regulator): ExTRI2 (0 up, 2 down); PMID 19385969, 32734731, 23229085
- BCL2L11 (BCL2 like 11): ExTRI2; PMID 22848730, 24444383
- BMAL1 (basic helix-loop-helix ARNT like 1): ExTRI2; PMID 31506042
- CASP3 (caspase 3): ExTRI2 (0 up, 2 down); PMID 25433945, 32734731
- CASP9 (caspase 9): ExTRI2; PMID 29242808, 19586613
- CCNL2 (cyclin L2): ExTRI2; PMID 11096075
- CD274 (CD274 molecule): ExTRI2; PMID 30341238
- CDC14A (cell division cycle 14A): ExTRI2 (1 up, 1 down); PMID 30927017, 30089874, 20123997
- CDC25A (cell division cycle 25A): ExTRI2 (0 up, 2 down); PMID 36717077, 20956543, 17172867, 18367163
- CDC25B (cell division cycle 25B): ExTRI2; PMID 20956543, 30754676, 16551631
- CDC6 (cell division cycle 6): ExTRI2; PMID 27207654, 21041660
- CDK2 (cyclin dependent kinase 2): ExTRI2 (1 up, 1 down); PMID 10602500, 31241436, 22355113
- CDKN1A (cyclin dependent kinase inhibitor 1A): ExTRI2 (7 up, 10 down); PMID 19385969, 27384476, 23813879, 11313928, 26553648, 9716179, 14757171, 12650433 and 12 more
- CDKN1B (cyclin dependent kinase inhibitor 1B): ExTRI2; PMID 31822694
- CDKN2B (cyclin dependent kinase inhibitor 2B): ExTRI2; PMID 17013388
- CDX2 (caudal type homeobox 2): ExTRI2; PMID 23108051
- CEBPA (CCAAT enhancer binding protein alpha): ExTRI2; PMID 22797303
- CGB5 (chorionic gonadotropin subunit beta 5): ExTRI2; PMID 29884303
- CPEB1 (cytoplasmic polyadenylation element binding protein 1): ExTRI2; PMID 27802129
- DCTN6 (dynactin subunit 6): ExTRI2 (1 up, 2 down); PMID 26553648, 34362492, 23518499, 9067571, 24706497
- DOT1L (DOT1 like histone lysine methyltransferase): ExTRI2; PMID 32240602
- DTL (denticleless E3 ubiquitin protein ligase adapter): ExTRI2; PMID 25411249
- ECT2 (epithelial cell transforming 2): ExTRI2 (1 up, 1 down); PMID 16247472, 25604483, 22898780, 16170345
- EEF2K (eukaryotic elongation factor 2 kinase): ExTRI2; PMID 18337751
- ESPL1 (extra spindle pole bodies like 1, separase): ExTRI2 (1 up, 11 down); PMID 25659430, 24525869, 21926165, 34290405, 33777955, 31704793, 16340311, 17974570 and 4 more
- EZH2 (enhancer of zeste 2 polycomb repressive complex 2 subunit): ExTRI2 (1 up, 1 down); PMID 31583122, 21659531, 27941792, 33593912, 21123648, 30158520, 22465358
- FBXO43 (F-box protein 43): ExTRI2; PMID 17276914, 18550795, 36182686
- FZR1 (fizzy and cell division cycle 20 related 1): ExTRI2; PMID 10694434
- GADD45A (growth arrest and DNA damage inducible alpha): ExTRI2 (1 up, 1 down); PMID 9586958, 11313928
- GORASP1 (golgi reassembly stacking protein 1): ExTRI2; PMID 11050165, 15678101, 18156178
- GSK3B (glycogen synthase kinase 3 beta): ExTRI2; PMID 27636107, 36681899
- IL17RB (interleukin 17 receptor B): ExTRI2; PMID 25411249
- KIF23 (kinesin family member 23): ExTRI2; PMID 16461284
- MAN1A1 (mannosidase alpha class 1A member 1): ExTRI2; PMID 36417860
- MAP2 (microtubule associated protein 2): ExTRI2 (0 up, 2 down); PMID 10777547
- MAP3K11 (mitogen-activated protein kinase kinase kinase 11): ExTRI2; PMID 35843311
- MAP7 (microtubule associated protein 7): ExTRI2; PMID 29361957
- MAPK1 (mitogen-activated protein kinase 1): ExTRI2 (2 up, 2 down); PMID 15888452, 27636107, 25971971
- MCL1 (MCL1 apoptosis regulator, BCL2 family member): ExTRI2 (0 up, 2 down); PMID 25733019, 23327530
- MFN1 (mitofusin 1): ExTRI2; PMID 23253261
- MINK1 (misshapen like kinase 1): ExTRI2; PMID 30449668
- MIR34A (microRNA 34a): ExTRI2; PMID 22703967
- MOB1A (MOB kinase activator 1A): ExTRI2; PMID 20123997
- MYCN (MYCN proto-oncogene, bHLH transcription factor): ExTRI2 (3 up, 1 down); PMID 22703967
- MYOD1 (myogenic differentiation 1): ExTRI2; PMID 14749395, 10764802, 10082583
- MYT1 (myelin transcription factor 1): ExTRI2 (3 up, 3 down); PMID 14532135, 20362450, 15175024, 19582879, 19158392, 22407812, 23051732
- NET1 (neuroepithelial cell transforming 1): ExTRI2; PMID 33465404
- NPY4R (neuropeptide Y receptor Y4): ExTRI2 (2 up, 1 down); PMID 1319927, 19396163, 26674376
- PCNA (proliferating cell nuclear antigen): ExTRI2 (0 up, 2 down); PMID 22130797, 1833774
- PMAIP1 (phorbol-12-myristate-13-acetate-induced protein 1): ExTRI2; PMID 25733019
- PPA1 (inorganic pyrophosphatase 1): ExTRI2; PMID 7864866, 26653855
- PRDX1 (peroxiredoxin 1): ExTRI2; PMID 15890005
- PRDX2 (peroxiredoxin 2): ExTRI2; PMID 15890005
- PTPA (protein phosphatase 2 phosphatase activator): ExTRI2 (0 up, 3 down); PMID 26653855, 26872783, 30449668
- PTTG1 (PTTG1 regulator of sister chromatid separation, securin): ExTRI2 (0 up, 2 down); PMID 23867215, 15989971
- RPS6 (ribosomal protein S6): ExTRI2; PMID 12586835
- RPS6KB1 (ribosomal protein S6 kinase B1): ExTRI2; PMID 9614117, 16329156, 2236064, 12586835
- SAT1 (spermidine/spermine N1-acetyltransferase 1): ExTRI2 (1 up, 1 down); PMID 37759783
- SFN (stratifin): ExTRI2; PMID 11313928
- SLBP (stem-loop histone mRNA binding protein): ExTRI2; PMID 18490441
- STMN1 (stathmin 1): ExTRI2; PMID 21978024, 8125092, 16427064, 28534969
- TAF1C (TATA-box binding protein associated factor, RNA polymerase I subunit C): ExTRI2; PMID 9857193
- TP53 (tumor protein p53): ExTRI2 (2 up, 3 down); PMID 2141171, 34362492, 20808790, 12650433, 30105797, 9467949, 8512252, 2156209
- TP53BP1 (tumor protein p53 binding protein 1): ExTRI2 (0 up, 2 down); PMID 20126263, 30685087, 21878640, 25607646
- VHL (von Hippel-Lindau tumor suppressor): ExTRI2; PMID 36813923
- WEE1 (WEE1 G2 checkpoint kinase): ExTRI2 (3 up, 5 down); PMID 17382882, 20465818, 9552418, 29361524, 19158392, 30754676, 23337567, 23051732 and 4 more
- YBX2 (Y-box binding protein 2): ExTRI2; PMID 18606161

Targets with no sign in the literature, given a positive sign by the database's default rules (135):
- CEP152 (centrosomal protein 152): ExTRI2; PMID 24137814
- GOLGA8B (golgin A8 family member B): ExTRI2; PMID 10660574
- KIF2C (kinesin family member 2C): ExTRI2; PMID 20368358, 22249213, 29230353
- TNF (tumor necrosis factor): ExTRI2; PMID 35176168
- SPDL1 (spindle apparatus coiled-coil protein 1): ExTRI2; PMID 35664322
- CCP110 (centriolar coiled-coil protein 110): ExTRI2; PMID 29559545, 32675848
- CUX1 (cut like homeobox 1): ExTRI2; PMID 16081423
- CLCN2 (chloride voltage-gated channel 2): ExTRI2; PMID 12105212
- LBR (lamin B receptor): ExTRI2; PMID 8598227, 9045635
- PPP1R12A (protein phosphatase 1 regulatory subunit 12A): ExTRI2; PMID 29154753
- SIRT2 (sirtuin 2): ExTRI2; PMID 17488717
- STAU2 (staufen double-stranded RNA binding protein 2): ExTRI2; PMID 28705199
- DBF4 (DBF4-CDC7 kinase regulatory subunit): ExTRI2; PMID 28694245
- ZYX (zyxin): ExTRI2; PMID 25124678
- TPPP (tubulin polymerization promoting protein): ExTRI2; PMID 23355470
- NUCLEOLIN (nucleolin multifunctional protein): ExTRI2; PMID 9407125, 25313645
- DDHD1 (DDHD domain containing 1): ExTRI2; PMID 34089703
- MTHFR (methylenetetrahydrofolate reductase): ExTRI2; PMID 28820331
- APOE (apolipoprotein E): ExTRI2; PMID 18164103
- TREX1 (three prime repair exonuclease 1): ExTRI2; PMID 28297665
- PAK1 (p21 (RAC1) activated kinase 1): ExTRI2; PMID 12950086
- CDCA8 (cell division cycle associated 8): ExTRI2; PMID 17241471
- FAS (Fas cell surface death receptor): ExTRI2; PMID 15215233
- CALD1 (caldesmon 1): ExTRI2; PMID 34094670, 12771130
- TP53BP2 (tumor protein p53 binding protein 2): ExTRI2; PMID 38001686
- KIFC1 (kinesin family member C1): ExTRI2; PMID 24510915
- RPS6KA1 (ribosomal protein S6 kinase A1): ExTRI2; PMID 12586835
- CDK5 (cyclin dependent kinase 5): ExTRI2; PMID 9478941
- CDK7 (cyclin dependent kinase 7): ExTRI2; PMID 10502295
- IREB2 (iron responsive element binding protein 2): ExTRI2; PMID 18574241
- KDM5B (lysine demethylase 5B): ExTRI2; PMID 31776402
- PSEN2 (presenilin 2): ExTRI2; PMID 18164103
- GFAP (glial fibrillary acidic protein): ExTRI2; PMID 17498690, 29518391
- SREBF1 (sterol regulatory element binding transcription factor 1): ExTRI2; PMID 18164103
- MAPT (microtubule associated protein tau): ExTRI2; PMID 18164103, 1323485, 8334517, 1429606
- MCM2 (minichromosome maintenance complex component 2): ExTRI2; PMID 16446360
- AJUBA (ajuba LIM protein): ExTRI2; PMID 27226586
- SLX4 (SLX4 structure-specific endonuclease subunit): ExTRI2; PMID 36917604
- MTCL1 (microtubule crosslinking factor 1): ExTRI2; PMID 33587225
- RACGAP1 (Rac GTPase activating protein 1): ExTRI2; PMID 18201571
- SPRR2B (small proline rich protein 2B): ExTRI2; PMID 33664578
- ERF (ETS2 repressor factor): ExTRI2; PMID 7588608
- CSNK2B (casein kinase 2 beta): ExTRI2; PMID 7578274
- NEDD1 (NEDD1 gamma-tubulin ring complex targeting factor): ExTRI2; PMID 19509060
- PGR (progesterone receptor): ExTRI2; PMID 21550420
- ID2 (inhibitor of DNA binding 2): ExTRI2; PMID 35729325
- EIF4G1 (eukaryotic translation initiation factor 4 gamma 1): ExTRI2; PMID 24248602
- SKA3 (spindle and kinetochore associated complex subunit 3): ExTRI2; PMID 28479321
- DDX3X (DEAD-box helicase 3 X-linked): ExTRI2; PMID 17379183
- DOCK3 (dedicator of cytokinesis 3): ExTRI2; PMID 15016823
- EIF2AK2 (eukaryotic translation initiation factor 2 alpha kinase 2): ExTRI2; PMID 1714905
- CFDP1 (chromatin remodeling protein CFDP1): ExTRI2; PMID 9268291
- XRCC6 (X-ray repair cross complementing 6): ExTRI2; PMID 27402161
- CDK10 (cyclin dependent kinase 10): ExTRI2; PMID 35291876, 34277407, 11313931
- TFPT (TCF3 fusion partner): ExTRI2; PMID 12841360
- SAMHD1 (SAM and HD domain containing deoxynucleoside triphosphate triphosphohydrolase 1): ExTRI2; PMID 29764952, 23601106, 23924154
- NEK9 (NIMA related kinase 9): ExTRI2; PMID 12101123
- FANCG (FA complementation group G): ExTRI2; PMID 15367677
- DES (desmin): ExTRI2; PMID 27565725
- MCM7 (minichromosome maintenance complex component 7): ExTRI2; PMID 19821535, 23720738
- KMT2E (lysine methyltransferase 2E (inactive)): ExTRI2; PMID 20439461
- MCPH1 (microcephalin 1): ExTRI2; PMID 30303738
- CDC7 (cell division cycle 7): ExTRI2; PMID 10846177
- PARVA (parvin alpha): ExTRI2; PMID 11931650
- TAMALIN (trafficking regulator and scaffold protein tamalin): ExTRI2; PMID 23086740
- RGPD5 (RANBP2 like and GRIP domain containing 5): ExTRI2; PMID 12569660, 11774384
- RAD9A (RAD9 checkpoint clamp component A): ExTRI2; PMID 12734188
- DUT (deoxyuridine triphosphatase): ExTRI2; PMID 25483092
- HSPA8 (heat shock protein family A (Hsp70) member 8): ExTRI2; PMID 21959252
- FOXA1 (forkhead box A1): ExTRI2; PMID 30572598
- TPR (translocated promoter region, nuclear basket protein): ExTRI2; PMID 24938596
- PIK3C3 (phosphatidylinositol 3-kinase catalytic subunit type 3): ExTRI2; PMID 23086740
- GMNN (geminin DNA replication inhibitor): ExTRI2; PMID 25189787
- ABI1 (abl interactor 1): ExTRI2; PMID 21900237
- NUCKS1 (nuclear casein kinase and cyclin dependent kinase substrate 1): ExTRI2; PMID 11298763, 15381070
- AGFG1 (ArfGAP with FG repeats 1): ExTRI2; PMID 1902553
- CENPF (centromere protein F): ExTRI2; PMID 31219457
- PITPNM1 (phosphatidylinositol transfer protein membrane associated 1): ExTRI2; PMID 15125835
- NPM1 (nucleophosmin 1): ExTRI2; PMID 2026181, 1874752
- GAS2L3 (growth arrest specific 2 like 3): ExTRI2; PMID 23469016
- LGALS3 (galectin 3): ExTRI2; PMID 9023081
- WEE2 (WEE2 oocyte meiosis inhibiting kinase): ExTRI2; PMID 19633431, 16418576
- ATG4B (autophagy related 4B cysteine peptidase): ExTRI2; PMID 36814061
- INCENP (inner centromere protein): ExTRI2; PMID 16378098
- ATG13 (autophagy related 13): ExTRI2; PMID 33666137, 32516310
- CAPG (capping actin protein, gelsolin like): ExTRI2; PMID 18977199
- EIF4EBP1 (eukaryotic translation initiation factor 4E binding protein 1): ExTRI2; PMID 36897840
- RGPD2 (RANBP2 like and GRIP domain containing 2): ExTRI2; PMID 10375398
- FLNA (filamin A): ExTRI2; PMID 17408621, 25445790
- PTPN1 (protein tyrosine phosphatase non-receptor type 1): ExTRI2; PMID 23348582
- DNM2 (dynamin 2): ExTRI2; PMID 27725702
- PPP1R1A (protein phosphatase 1 regulatory inhibitor subunit 1A): ExTRI2; PMID 11278334
- EPB41 (erythrocyte membrane protein band 4.1): ExTRI2; PMID 15525677
- PRC1 (protein regulator of cytokinesis 1): ExTRI2; PMID 24120663, 22621898
- DLG1 (discs large MAGUK scaffold protein 1): ExTRI2; PMID 19066288
- BCL2L1 (BCL2 like 1): ExTRI2; PMID 29242808, 19917720
- CDCA3 (cell division cycle associated 3): ExTRI2; PMID 16551631
- NCAPD3 (non-SMC condensin II complex subunit D3): ExTRI2; PMID 21498573
- ARHGAP19 (Rho GTPase activating protein 19): ExTRI2; PMID 29420299
- FYN (FYN proto-oncogene, Src family tyrosine kinase): ExTRI2; PMID 34094670
- BDP1 (BDP1 general transcription factor IIIB subunit): ExTRI2; PMID 30247619
- NDEL1 (nudE neurodevelopment protein 1 like 1): ExTRI2; PMID 17060449
- RAD51AP1 (RAD51 associated protein 1): ExTRI2; PMID 32978522
- AMBRA1 (autophagy and beclin 1 regulator 1): ExTRI2; PMID 37584777
- RPA1 (replication protein A1): ExTRI2; PMID 18723675
- DENR (density regulated re-initiation and release factor): ExTRI2; PMID 35115540
- KHDRBS1 (KH RNA binding domain containing, signal transduction associated 1): ExTRI2; PMID 9315091
- CDCA5 (cell division cycle associated 5): ExTRI2; PMID 26177583, 21878504
- NHERF1 (NHERF family PDZ scaffold protein 1): ExTRI2; PMID 11533036
- UBE2I (ubiquitin conjugating enzyme E2 I): ExTRI2; PMID 22407595
- NUP210 (nucleoporin 210): ExTRI2; PMID 8672508
- WWC1 (WW and C2 domain containing 1): ExTRI2; PMID 28664913, 22784093, 24269383
- ULK1 (unc-51 like autophagy activating kinase 1): ExTRI2; PMID 33666137, 32516310
- NHERF2 (NHERF family PDZ scaffold protein 2): ExTRI2; PMID 11533036
- PPIG (peptidylprolyl isomerase G): ExTRI2; PMID 15016823
- BLM (BLM RecQ like helicase): ExTRI2; PMID 35119917, 16880735
- LINC00261 (long independently transcribed non-coding RNA 261): ExTRI2; PMID 36078096
- CDK14 (cyclin dependent kinase 14): ExTRI2; PMID 28300591, 17559150
- NUP62 (nucleoporin 62): ExTRI2; PMID 10375398
- RCC1 (regulator of chromosome condensation 1): ExTRI2; PMID 15014043
- TP73 (tumor protein p73): ExTRI2; PMID 12920125
- CDCA2 (cell division cycle associated 2): ExTRI2; PMID 26674376
- RB1 (RB transcriptional corepressor 1): ExTRI2; PMID 2562180
- MYC (MYC proto-oncogene, bHLH transcription factor): ExTRI2; PMID 1500422
- KIF4A (kinesin family member 4A): ExTRI2; PMID 28125646
- NUMA1 (nuclear mitotic apparatus protein 1): ExTRI2; PMID 7769006, 8838651
- TOP2A (DNA topoisomerase II alpha): ExTRI2; PMID 7635160
- XPO1 (exportin 1): ExTRI2; PMID 23729730
- RBBP8 (RB binding protein 8, endonuclease): ExTRI2; PMID 30202980
- RPL12 (ribosomal protein L12): ExTRI2; PMID 30220558
- AURKB (aurora kinase B): ExTRI2; PMID 34362492, 34362496, 26829474
- CASP8 (caspase 8): ExTRI2; PMID 20937773
- KIF18A (kinesin family member 18A): ExTRI2; PMID 25048371
- DDX56 (DEAD-box helicase 56): ExTRI2; PMID 17379183
- KMT5A (lysine methyltransferase 5A): ExTRI2; PMID 21200139
